MNXR110790: benzo[a]pyrene-7,8-oxide hydrolase

Reaction: benzo[a]pyrene-cis-7,8-dihydrodiol = Benzo[a]pyrene-7,8-oxide + H2O
Mass and charge balanced.
Compounds:
- benzo[a]pyrene-cis-7,8-dihydrodiol (MNXM4477; chebi:81626), C20H14O2, charge 0, SMILES O[C@@H]1C2=C(C=C[C@@H]1O)C1=CC=C3C=CC=C4C=CC(=C2)C1=C43
- Benzo[a]pyrene-7,8-oxide (MNXM7105; chebi:34563), C20H12O, charge 0, SMILES C1=CC2=CC=C3C4=C(C=C5C=CC(=C1)C2=C53)C1OC1C=C4
- H2O (WATER; mnx:WATER), H2O, charge 0, SMILES [H]O[H]
EC numbers: 3.3.2.9 (microsomal epoxide hydrolase)

The same reaction in each source database:
- KEGG R07082 (benzo[a]pyrene-7,8-oxide hydrolase): Benzo[a]pyrene-7,8-oxide + H2O <=> Benzo[a]pyrene-7,8-dihydrodiol
- ModelSEED rxn04885 (benzo[a]pyrene-7,8-oxide hydrolase; R07082): H2O + Benzo[a]pyrene-7,8-oxide = Benzo[a]pyrene-7,8-diol
- ModelSEED rxn15651 (benzo[a]pyrene-7,8-oxide hydrolase; R07082): H2O + Benzo[a]pyrene-7,8-oxide = Benzo[a]pyrene-cis-7,8-dihydrodiol
- VMH HMR_6996: Water + Benzo[A]Pyrene-7,8-Oxide => Benzo[A]Pyrene-7,8-Diol
